Viral dsRNA:TLR3:TRIF Complex Activates RIP1
Signed pathway graph from Reactome. Organism: Homo sapiens.

- ATP activates or gives rise to (+) Activated IKK Complex; ADP
- NFkB Complex is a complex of IkBs:NFkB Complex, ATP
- NFkB Complex activates or gives rise to (+) NFkB Complex
- Inhibitor of KappaB kinase (IKK) Complex activates or gives rise to (+) Activated IKK Complex; ADP
- Phospho-NF-kappaB Inhibitor is released or formed from Activated IKK Complex, IkBs:NFkB Complex, ATP
- RIPK1 is released or formed from Viral dsRNA:TLR3:TRIF:RIP1 complex
- RIPK1 activates or gives rise to (+) ADP
- ADP is released or formed from IkBs:NFkB Complex, ATP
- Viral dsRNA:TLR3:TRIF:RIP1 complex is a complex of Viral dsRNA:TLR3:TRIF complex, RIPK1
- Viral dsRNA:TLR3:TRIF complex is a complex of Viral dsRNA:TLR3:TRIF:RIP1 complex

Genes (2): RIPK1, TLR3